CD44 (Homo sapiens): relations recorded in Comparative Toxicogenomics Database
This database curates links between chemicals and genes. Its gene-to-gene pairs are inferred by rule, often only because both genes are linked to the same chemical, so the cited papers may not show a direct effect.

CD44 catalyses a step that precedes the step catalysed by ABCC5 [PMID 23978416]; CFTR [PMID 23978416].
CD44 changes the state of BID [PMID 17879260, 20237495]; HMMR [PMID 16864594]; ITIH1; PTK2 [PMID 17879260]; TNFAIP6 [PMID 12401803]; VEGFA [PMID 20067761].
CD44 controls expression of ACTA2; EP300 [PMID 19047049]; PLAU [PMID 12402308]; PLAUR [PMID 12402308].
CD44 controls production of hyaluronic acid.
CD44 has its expression controlled by CTNNB1 [PMID 16878161]; CXCL8 [PMID 33396024]; DNMT1 [PMID 32268151]; EPAS1 [PMID 25805230]; ERBB2 [PMID 33396024]; FGF2; FOSL1 [PMID 12839939]; HGF; HIF1A [PMID 25805230]; HOTAIR [PMID 25447409]; IL32; IL4; MIR148A [PMID 32268151]; NEAT1 [PMID 30291867]; NOG [PMID 27188386]; SNAI1 [PMID 33396024]; TGFB1 [PMID 30165855].
CD44 has its state changed by ALB [PMID 12402308, 16642209, 19047049]; CXCL8 [PMID 20097212, 28238931]; FSHB [PMID 12402308, 19047049, 21520325]; HAS2 [PMID 11318944, 12402308, 19047049]; HSPA1A [PMID 20097212, 31730894]; IL1B [PMID 11318944, 12402308, 19047049]; OGA; RAD50 [PMID 12402308, 19047049, 21520325]; SMAD2 [PMID 12402308, 19047049]; SMAD3 [PMID 12402308, 19047049]; TLR4 [PMID 12402308, 19047049, 31226360].
CD44 is affected by (-)-demecolcine [PMID 23649840]; 17beta-estradiol [PMID 16912569, 19167446, 19619570, 19838210, 20226447, 25321415 and 4 more]; 2,3,7,8-tetrachlorodibenzodioxine [PMID 15800033, 18691609, 19619570, 19770486, 20106945, 22808131 and 2 more]; 2-methylcholine [PMID 21179406]; 3,3',4,4'-tetrachlorobiphenyl [PMID 20638727]; 5-aza-2'-deoxycytidine [PMID 23300844]; Antrocin [PMID 36565974]; Arsenic [PMID 16835338, 33396024]; Arsenic Trioxide [PMID 15553829, 15894607, 19804631, 22391160, 23098472]; Bisphenol B [PMID 34186270]; Delta(9)-tetrahydrocannabinol [PMID 32103029]; Dictamnine [PMID 34861243]; FR900359 [PMID 37730182]; Glyphosate [PMID 28711546]; Honokiol [PMID 32032644]; LY294002 [PMID 33396024]; Lactic Acid [PMID 30851411]; N(alpha)-methyl-L-tryptophan [PMID 31054353]; N-Nitrosopyrrolidine [PMID 32234424]; N-nitrosodiethylamine [PMID 19638242, 21527772]; O-methyleugenol [PMID 32234424]; Osajin [PMID 20706672]; Pomiferin [PMID 20706672]; Resveratrol [PMID 19167446, 22692956, 25505154]; S-(1,2-dichlorovinyl)-L-cysteine [PMID 35811015].
CD44 is affected by SB-202190 [PMID 31285260]; Salinomycin [PMID 30273566]; Selenium [PMID 18196609]; T-2 toxin [PMID 18196609]; Triptolide [PMID 24842335]; U0126 [PMID 33396024]; Verapamil [PMID 35063459]; Vincristine [PMID 23649840]; Vitamin E [PMID 19244175]; acetylsalicylic acid [PMID 16878161]; acrylamide [PMID 28959563, 32763439]; afimoxifene [PMID 16849584]; aflatoxin B1 [PMID 20106945, 22100608, 25378103, 27153756]; albuterol [PMID 18076728]; all-trans-retinoic acid [PMID 15498508, 15894607, 17349212, 21934132, 22391160, 22498432 and 2 more]; aripiprazole [PMID 31476115]; aristolochic acid A [PMID 33212167]; auramine O [PMID 28722353]; azaspiracid [PMID 28939011]; bathocuproine disulfonic acid [PMID 15477007]; beclomethasone [PMID 18076728]; benzene [PMID 15929907, 21147609]; benzo[a]pyrene [PMID 20097212, 32234424]; benzoates [PMID 29472718]; beryllium sulfate [PMID 16314022].
CD44 is affected by bisphenol A [PMID 18007998, 20678512, 22576693, 26546977, 28711546, 33296240 and 4 more]; bisphenol F [PMID 34186270]; butyric acid [PMID 37414240]; cadmium atom [PMID 22626610, 33040242]; calcitriol [PMID 16051482]; cannabidiol [PMID 27932991]; carbamazepine [PMID 25979313]; casticin [PMID 32268151]; chlorogenic acid [PMID 20706672]; chlorpromazine [PMID 30703373]; ciprofloxacin [PMID 26947806]; cisplatin [PMID 18289764, 21151649, 21618587, 23300844, 27392435]; cobalt dichloride [PMID 16798617, 19376846, 22941251, 24842335]; cocaine [PMID 18000554]; coumarin [PMID 35688186]; coumestrol [PMID 19167446]; crizotinib [PMID 22973962]; crocidolite asbestos [PMID 12839939, 24160326]; curcumin [PMID 15713895]; cyclosporin A [PMID 19770486, 20106945, 21865292]; cytarabine [PMID 21198554]; deguelin [PMID 26884827]; diazinon [PMID 22964155]; diethylstilbestrol [PMID 26865669]; dimethylarsinous acid [PMID 20886546].
CD44 is affected by dinophysistoxin 1 [PMID 28939011]; dioxygen [PMID 25351418]; diuron [PMID 35967413]; divanadium pentaoxide [PMID 17459161, 26210822]; dorsomorphin [PMID 27188386]; doxorubicin [PMID 16705698, 29803840]; entinostat [PMID 26272509, 27188386]; enzyme inhibitor [PMID 23301498]; etodolac [PMID 16046235]; eugenol [PMID 31926151]; fisetin [PMID 30802432]; formaldehyde [PMID 20655997, 23649840]; formoterol fumarate [PMID 18076728]; fulvestrant [PMID 26865669]; gemcitabine [PMID 35063459]; genistein [PMID 16705744, 20706672, 22553218, 26865669, 33396024]; glycidyl methacrylate [PMID 36641056]; gold molecular entity [PMID 34973136]; hexestrol [PMID 26865669]; hyaluronic acid; hydrogen peroxide [PMID 20044591]; ionomycin [PMID 15477007]; iron dichloride [PMID 35984750]; ivermectin [PMID 32959892]; kaempferol [PMID 28711657, 35063459].
CD44 is affected by lamivudine [PMID 15784690]; lapatinib [PMID 26643609, 33396024]; lipopolysaccharide [PMID 27339419, 35811015]; lithium chloride [PMID 23527032]; lovastatin [PMID 21199873]; mercury dibromide [PMID 27188386]; mestranol [PMID 26865669]; methapyrilene [PMID 28935588]; methyl methanesulfonate [PMID 23649840]; methylmercury chloride [PMID 28001369]; mevalonic acid [PMID 21199873]; nickel atom [PMID 14575637, 24768652, 25583101]; nickel dichloride [PMID 26962057]; okadaic acid [PMID 28939011]; oxalic acid [PMID 37414240]; ozone [PMID 12763052, 31476115]; panobinostat [PMID 26272509, 27188386]; paracetamol [PMID 25458485, 27761495, 29067470, 33387578, 34724096]; phenobarbital [PMID 19159669, 23091169]; phenylmercury acetate [PMID 26272509, 27188386]; phorbol 13-acetate 12-myristate [PMID 15477007]; piroxicam [PMID 21858171]; proanthocyanidin [PMID 37551626]; progesterone [PMID 18692832, 20226447, 20726854, 23012394]; pyrrolidine dithiocarbamate [PMID 15477007].
CD44 is affected by raloxifene hydrochloride [PMID 26865669]; reactive oxygen species [PMID 21833471, 24489904]; reparixin [PMID 33396024]; ribonucleotide; rigosertib [PMID 22351695]; simvastatin [PMID 21199873]; sodium arsenite [PMID 23549458, 25493608, 25879800, 28589171, 32844245]; stattic [PMID 33396024]; succimer [PMID 26378955]; sulfaphenazole [PMID 37414240]; tamibarotene [PMID 15498508, 17229644]; tamoxifen [PMID 14699072]; thapsigargin [PMID 29453283]; thymoquinone [PMID 31298468]; trichostatin A [PMID 14575637, 18538736, 24935251]; triphenyltin analog [PMID 31634547]; ubiquinone-0 [PMID 36847822]; valproic acid [PMID 23179753, 23527032, 26272509, 27188386, 28001369, 29154799 and 1 more]; vorinostat [PMID 26305601]; zidovudine [PMID 15784690]; zoledronic acid [PMID 24714768].
CD44 is in a complex with TP53.